MNXR206433: reaction in the MetaNetX namespace

Reaction: D-glucuronate + propranolol + H(+) = Propranolol glucuronide + H2O
Mass and charge balanced.
Compounds:
- D-glucuronate (MNXM1105765; chebi:58720), C6H9O7, charge -1, SMILES O=C([O-])[C@H]1OC(O)[C@H](O)[C@@H](O)[C@@H]1O
- propranolol (MNXM1368122; chebi:8499), C16H21NO2, charge 0, SMILES CC(C)NCC(O)COC1=C2C=CC=CC2=CC=C1
- H(+) (MNXM1; mnx:PROTON), H, charge 1, SMILES [H+]
- Propranolol glucuronide (MNXM1375529; chebi:186175), C22H29NO8, charge 0, SMILES CC(C)NCC(COC1=CC=CC2=C1C=CC=C2)O[C@@H]1O[C@H](C(=O)O)[C@@H](O)[C@H](O)[C@H]1O
- H2O (WATER; mnx:WATER), H2O, charge 0, SMILES [H]O[H]

The same reaction in each source database:
- VMH PROPL_GLC_GLCAASE: Water + Propranolol Glucuronide => D-glucuronate + Propranolol
- VMH PROPL_GLC_GLCAASEe: Water + Propranolol Glucuronide => D-glucuronate + Propranolol
- VMH PROPL_GLC_GLCAASEepp: Water + Propranolol Glucuronide => D-glucuronate + Propranolol
